The major TNFR1-mediated signaling pathways
Interrelation of Oxidative Stress and Inflammation in Neurodegenerative Disease: Role of TNF. Roman Fischer, et al. Oxid Med Cell Longev. 2015;2015:610813. PMC4365363, Figure 3

Schematic illustration of the major TNFR1-mediated signaling pathways. After binding of TNF to TNFR1 the signaling complex I is formed in the plasma membrane consisting of TRADD, RIP1, TRAF2, and cIAP1/2 and the protein complexes TAB2/TAB3/TAK1 and LUBAC. This complex I mediates the activation of the NFκB pathway via activation of the IKK complex resulting in phosphorylation and degradation of IκB and translocation of NFκB to the nucleus. NFκB binding to the DNA can then, for example, induce expression of proinflammatory cytokines, cell adhesion molecules, and ROS generating enzymes. Moreover, complex I can induce, via distinct MAP kinase kinases (MKK), the activation of the stress-activated kinases p38 MAPK and JNK, which can both induce gene transcription (not shown). In the cytosol, sustained activation of p38 and JNK can induce cell death via apoptosis. After TNFR1 internalization, a distinct signaling complex II is formed consisting of TRADD, FADD, and the procaspase 8. After autoproteolytic activation caspase 8 can cleave RIP1 and RIP3, which is followed by the induction of apoptosis either directly or by targeting the mitochondrion. If caspase 8 activity is insufficient, RIP1 and RIP3 can induce the alternative cell death program of necroptosis via their kinase activities. Here, a central step is the phosphorylation of MLKL by RIP3.

Possible Homo sapiens genes, matched automatically to the figure's text: TNF, TRADD, TRAF2, TAB2, TAB3, MLKL, FADD, IK
